Organism: Escherichia coli K-12

Components:
- magnesium(2+) (CHEBI:18420)
- fliM (Flagellar motor switch protein FliM, UniProt P06974)
- fliG (Flagellar motor switch protein FliG, UniProt P0ABZ1)
- cheY (Chemotaxis protein CheY, UniProt P0AE67), 1 copy
- fliN (Flagellar motor switch protein FliN, UniProt P15070)

PDB structures: 2b1j, 1f4v, 1u8t
Evidence: biological system reconstruction evidence based on inference from background scientific knowledge used in manual assertion (ECO:0005547)
References: PMID 24697492, PMID 15351654, PMID 28259628

Complex: Flagellar Motor Switch Complex, CW variant
Complex Portal accession: CPX-1082

Plays a role in chemotaxis, the movement toward or away from chemicals. The flagellar motor of bacteria is a rotary device energized by the membrane ion gradient and the complex is required for the rotation and directional switching of the flagellum and also functions in flagellar assembly. Motor torque is produced at the top of the switch complex, where the fliG C-terminal domain bears several conserved charged residues that interact with charged groups of the stator protein motA (P09348). The conformation of this complex is such that the flagellum rotates in a clockwise (CW) direction, induced by binding of cheY-P to the lower part of the C-ring.

Properties: Formed from about 26 copies of fliG, 34 copies of fliM, and more than 100 copies of fliN. The lower part of the switch complex is formed from fliN, organized in doughnut-shaped tetramers that alternate with the fliM C-terminal domains in an array at the membrane distal region of a large drum-shaped feature of approximately 40nM, at the bottom of the basal body - the C-ring. The thinner side-wall of the C-ring, above the fliN/fliM C-terminal array, is formed from the fliM middle domain. fliG is proximal to the membrane and its middle domain interacts with fliM. cheY-P interacts initially with the N-terminal segment of fliM, which is flexible enough to allow subsequent binding to a site on fliN. Coupled conformational transitions in fliM trigger large displacements of a distant alpha-helix in fliG, involved in stator complex (CPX-5884) contacts, inducing the change of the flagellar rotors from counter-clockwise (smooth-swimming phenotype) to clockwise rotation (tumbly phenotype). Phosphoryl-cheY binds fliM with approximately 20-fold higher affinity than non-phosphorylated cheY. Binding measurements suggest that the switch binds many CheY-P molecules, and that several molecules must interact with the switch simultaneously to trigger direction reversal.

Gene Ontology: bacterial-type flagellum basal body, C ring (GO:0009433); chemotaxis (GO:0006935); bacterial-type flagellum-dependent swimming motility (GO:0071977); bacterial-type flagellum rotor complex (GO:0120107); bacterial-type flagellum (GO:0009288)